HCN Channel Inhibition
Key event 2295, AOP-Wiki

Level of organisation: Molecular
Downstream events: Reduced Pacemaker Activity in SA Node

Part of:
- HCN Channel Inhibition leading to Arrhythmias (AOP 562, as molecular initiating event)